Organism: Malacoplasma penetrans (strain HF-2) (Mycoplasma penetrans)

Sub-pathway: isopentenyl diphosphate from 1-deoxy-D-xylulose 5-phosphate
Step 1 of 6: 1-deoxy-D-xylulose 5-phosphate reductoisomerase, gene dxr (MYPE1470), UniProt Q8EWQ6, EC 1.1.1.267
  1-deoxy-D-xylulose 5-phosphate + NADPH + H(+) => 2-C-methyl-D-erythritol 4-phosphate + NADP(+) [RHEA:13717]
  Cofactors: Mg(2+), Mn(2+)
  Function: Catalyzes the NADPH-dependent rearrangement and reduction of 1-deoxy-D-xylulose-5-phosphate (DXP) to 2-C-methyl-D-erythritol 4-phosphate (MEP).
  Evidence for the pathway: by sequence model
Step 5 of 6: 4-hydroxy-3-methylbut-2-en-1-yl diphosphate synthase (flavodoxin), gene ispG (MYPE9400), UniProt Q8EUI6, EC 1.17.7.3
  (2E)-4-hydroxy-3-methylbut-2-enyl diphosphate + oxidized [flavodoxin] + H2O + 2 H(+) = 2-C-methyl-D-erythritol 2,4-cyclic diphosphate + reduced [flavodoxin] [RHEA:43604]
  Cofactors: [4Fe-4S] cluster
  Evidence for the pathway: by sequence model
Step 6 of 6: 4-hydroxy-3-methylbut-2-enyl diphosphate reductase, gene ispH (MYPE1330), UniProt Q8EWR9, EC 1.17.7.4
  isopentenyl diphosphate + 2 oxidized [2Fe-2S]-[ferredoxin] + H2O = (2E)-4-hydroxy-3-methylbut-2-enyl diphosphate + 2 reduced [2Fe-2S]-[ferredoxin] + 2 H(+) [RHEA:24488]
  dimethylallyl diphosphate + 2 oxidized [2Fe-2S]-[ferredoxin] + H2O = (2E)-4-hydroxy-3-methylbut-2-enyl diphosphate + 2 reduced [2Fe-2S]-[ferredoxin] + 2 H(+) [RHEA:24825]
  Cofactors: [4Fe-4S] cluster
  Evidence for the pathway: by sequence model

Pathway: isopentenyl diphosphate biosynthesis via DXP pathway (isoprenoid biosynthesis) in Malacoplasma penetrans (strain HF-2) (Mycoplasma penetrans).
